# ClpP complex, heptameric

Organism: Rattus norvegicus
Source: CORUM
Purification: molecular sieving
Reference: PMID 16115876

ClpP occurs as a stable heptamer in solution. Heptameric hClpP has no proteolytic activity and very low peptidase activity.

Subunits (1):
- Clpp (caseinolytic mitochondrial matrix peptidase proteolytic subunit): ATP-dependent Clp protease proteolytic subunit

Functions: protein binding; mitochondrion
